KLHL9 (kelch like family member 9)
Homo sapiens, UbiBrowser, known E3 ligase substrates

E3 family: BTB_3

Substrates (4):
- AURKB (aurora kinase B): PMID 19995937
- BORA (BORA aurora kinase A activator): PMID 17543862
- CCNB1 (cyclin B1): PMID 18075312
- CEBPB (CCAAT enhancer binding protein beta): PMID 25303533
